Regulated entity: MVD
Type: protein
Organism: Homo sapiens
Identifier: P53602
Protein name: Diphosphomevalonate decarboxylase

Curated causal relations that act on it:
AKT1 (RAC-alpha serine/threonine-protein kinase) up-regulates the activity of MVD by phosphorylation at Ser96 (LARKRRNsRDGDPLP).
  Evidence (PMID 25378391; Mus musculus): Akt modulated the pathway by phosphorylating mevalonate diphosphate decarboxylase (MDD) at Ser96. These data suggest that Akt regulates Rac1 activity by directly phosphorylating MDD at Ser96, which augments Rac1 geranylgeranylation.

HSPA9 (Stress-70 protein, mitochondrial) down-regulates the activity of MVD by binding.
  Evidence (PMID 12646231; Chlorocebus aethiops): Mortalin binds to mevalonate pyrophosphate decarboxyl ase in mammalian cell. Mot-2 inactivates MPD resulting in decreased amounts of the steady state Ras protein.